RNA Degradation Factors

Organism: Plasmodium falciparum 3D7
Source: Malaria Parasite Metabolic Pathways (MPMP)

Category: Genetic Information Processing > Transcription - RNA modification and degradation

Proteins in the map:
- PF3D7_1032100: mRNA-decapping enzyme subunit 1, putative
- PF3D7_1308900: mRNA-decapping enzyme 2, putative
- PF3D7_1106300
- PF3D7_0909400
- PF3D7_1359300: exosome complex exonuclease RRP44
- PF3D7_0720000: exosome complex component CSL4, putative
- PF3D7_0410400: exosome complex component RRP4, putative
- PF3D7_1307000: exosome complex component RRP40, putative
- PF3D7_1427800: exosome complex exonuclease RRP41, putative
- PF3D7_1340100: exosome complex component RRP42, putative
- PF3D7_1364500: exosome complex component RRP45, putative
- PF3D7_1449700
- PF3D7_0928900: guanylate kinase
- PF3D7_1357100: elongation factor 1-alpha
- PF3D7_1332400
- PF3D7_0602100
- PF3D7_0631000: tetratricopeptide repeat protein, putative
- PF3D7_1005500: regulator of nonsense transcripts 1, putative
- PF3D7_1124400: U6 snRNA-associated Sm-like protein LSm1, putative
- PF3D7_0520300
- PF3D7_0819900: U6 snRNA-associated Sm-like protein LSm3, putative
- PF3D7_1107000: U6 snRNA-associated Sm-like protein LSm4, putative
- PF3D7_1443300: U6 snRNA-associated Sm-like protein LSm5, putative
- PF3D7_1325000: U6 snRNA-associated Sm-like protein LSm6, putative
- PF3D7_1209200: U6 snRNA-associated Sm-like protein LSm7, putative
- PF3D7_0829300
- PF3D7_0519500
- PF3D7_0319200: ccr4 domain-containing protein 4, putative
- PF3D7_1014600: transcriptional coactivator ADA2
- PF3D7_1103800: CCR4-NOT transcription complex subunit not1-g, putative
- PF3D7_1417200: CCR4-NOT transcription complex subunit not1, putative
- PF3D7_0507600: protein caf40, putative
- PF3D7_1235300: CCR4-NOT transcription complex subunit 4, putative
- PF3D7_1128600: CCR4-NOT transcription complex subunit 2, putative
- PF3D7_1006100: CCR4-NOT transcription complex subunit 5, putative
- PF3D7_1447900: multidrug resistance protein 2, MDR2
- PF3D7_1340600: RNA lariat debranching enzyme, putative
- PF3D7_1220400: debranching enzyme-associated ribonuclease, putative
- PF3D7_1238300: pre-mRNA-splicing factor CWC22, putative
- PF3D7_1460800: snRNA-activating protein complex subunit 3, putative
